Reactions of EC class 1.3.5 outside named pathways (BKMS-react)

- 15-cis-phytoene desaturase (EC 1.3.5.5): 15-cis-phytoene + 2 plastoquinone = 9,15,9'-tricis-zeta-carotene + 2 plastoquinol
   note: natural substrates
   ids: MetaCyc RXN-11355; BRENDA BR49666
- succinate dehydrogenase (EC 1.3.5.1): succinate + caldariellaquinone = fumarate + caldariellaquinol
   note: natural substrates
   ids: MetaCyc RXN-15378; BRENDA BS393559
- 9,9'-dicis-zeta-carotene desaturase (EC 1.3.5.6): 9,9'-dicis-zeta-carotene + 2 quinone = 7,9,7',9'-tetracis-lycopene + 2 quinol
   note: 9,9'-dicis-zeta-carotene desaturase   two-step reaction (see R09656+R09658); natural substrates
   ids: KEGG R07511; BRENDA BR49637
- succinate dehydrogenase (EC 1.3.5.1); fumarate reductase (quinol) (EC 1.3.5.4): succinate + acceptor = fumarate + reduced acceptor
   note: natural substrates
   ids: KEGG R00412; SABIO-RK 257; BRENDA BS371176
- 9,9'-dicis-zeta-carotene desaturase (EC 1.3.5.6): zeta-carotene + 2 AH2 + 2 O2 = lycopene + 2 A + 4 H2O
   note: multi-step reaction   see R04798 R04800; natural substrates, multi-step reaction, generic
   ids: KEGG R04799; BRENDA BS415793
- dihydroorotate dehydrogenase (quinone) (EC 1.3.5.2): (S)-dihydroorotate + acceptor = orotate + reduced acceptor
   note: natural substrates
   ids: SABIO-RK 1935; BRENDA BS258663
- protoporphyrinogen IX dehydrogenase (quinone) (EC 1.3.5.3): protoporphyrinogen IX + 3 menadione = protoporphyrin IX + 3 menadiol
   note: natural substrates
   ids: SABIO-RK 15860; BRENDA BS402892
- dihydroorotate dehydrogenase (quinone) (EC 1.3.5.2): L-dihydroorotate + FMN = orotate + FMNH2
   note: natural substrates
   ids: SABIO-RK 10404; BRENDA BS413428
- 9,9'-dicis-zeta-carotene desaturase (EC 1.3.5.6): 9,9'-di-cis-zeta-carotene + electron-transfer quinone = prolycopene + electron-transfer quinol
   note: natural substrates
   ids: MetaCyc RXN-12242
- 9,9'-dicis-zeta-carotene desaturase (EC 1.3.5.6): all-trans neurosporene + electron-transfer quinone = all-trans-lycopene + electron-transfer quinol
   note: natural substrates
   ids: MetaCyc RXN-19141
- 9,9'-dicis-zeta-carotene desaturase (EC 1.3.5.6): beta-zeacarotene + electron-transfer quinone = gamma-carotene + electron-transfer quinol
   note: natural substrates
   ids: MetaCyc RXN-19142
- succinate dehydrogenase (EC 1.3.5.1): menaquinone-9 + succinate = menaquinol-9 + fumarate
   note: natural substrates
   ids: MetaCyc RXN-21393
- protoporphyrinogen IX dehydrogenase (quinone) (EC 1.3.5.3): electron-transfer quinone + protoporphyrinogen IX = electron-transfer quinol + protoporphyrin IX
   note: natural substrates
   ids: MetaCyc RXN-21482
- dihydroorotate dehydrogenase (quinone) (EC 1.3.5.2): (S)-dihydroorotate + menaquinone = orotate + menaquinol
   note: natural substrates
   ids: MetaCyc RXN0-6554
- succinate dehydrogenase (EC 1.3.5.1): ubiquinone-6 + succinate = ubiquinol-6 + fumarate
   note: natural substrates
   ids: MetaCyc SUCCINATE-DEHYDROGENASE-UBIQUINONE6-RXN
- 9,9'-dicis-zeta-carotene desaturase (EC 1.3.5.6): neurosporene + a quinone = lycopene + a quinol
   note: natural substrates, generic
   ids: BRENDA BS410921
- 9,9'-dicis-zeta-carotene desaturase (EC 1.3.5.6): zeta-carotene + a quinone = neurosporene + a quinol
   note: natural substrates, generic
   ids: BRENDA BS411066
- 9,9'-dicis-zeta-carotene desaturase (EC 1.3.5.6): zeta-carotene + 2 quinone = lycopene + 2 quinol
   note: natural substrates
   ids: BRENDA BS411065
- 9,9'-dicis-zeta-carotene desaturase (EC 1.3.5.6): phytoene + quinone = 7,9,9'-tricis-neurosporene + quinol
   note: natural substrates
   ids: BRENDA BS418024
- succinate dehydrogenase (EC 1.3.5.1): fumarate + 2,3-dimethyl-1,4-naphthohydroquinone = succinate + 2,3-dimethyl-1,4-naphthoquinone
   note: natural substrates
   ids: BRENDA BS258752
- protoporphyrinogen IX dehydrogenase (quinone) (EC 1.3.5.3): protoporphyrinogen IX + 3 plastoquinone = protoporphyrin IX + 3 plastoquinol
   note: natural substrates
   ids: BRENDA BS461673
- dihydroorotate dehydrogenase (quinone) (EC 1.3.5.2): (S)-dihydroorotate + coenzyme Q = orotate + reduced coenzyme Q
   note: natural substrates, generic
   ids: BRENDA BS438035
- succinate dehydrogenase (EC 1.3.5.1): succinate + electron acceptor = fumarate + reduced acceptor
   note: natural substrates, generic
   ids: BRENDA BS258758
- 15-cis-phytoene desaturase (EC 1.3.5.5): 15-cis-phytoene + acceptor = 9,15,9'-tricis-zeta-carotene + reduced acceptor
   note: natural substrates, generic
   ids: BRENDA BS413172
- dihydroorotate dehydrogenase (quinone) (EC 1.3.5.2): dihydroorotate + acceptor = orotate + reduced acceptor
   note: natural substrates, generic
   ids: BRENDA BS258769